Organism: Psychrobacter cryohalolentis (strain ATCC BAA-1226 / DSM 17306 / VKM B-2378 / K5)

Sub-pathway: (R)-pantoate from 3-methyl-2-oxobutanoate
Step 1 of 2: 3-methyl-2-oxobutanoate hydroxymethyltransferase, gene panB (Pcryo_0125), UniProt Q1QEJ4, EC 2.1.2.11
  (6R)-5,10-methylene-5,6,7,8-tetrahydrofolate + 3-methyl-2-oxobutanoate + H2O = 2-dehydropantoate + (6S)-5,6,7,8-tetrahydrofolate [RHEA:11824]
  Cofactors: Mg(2+)
  Location: Cytoplasm
  Function: Catalyzes the reversible reaction in which hydroxymethyl group from 5,10-methylenetetrahydrofolate is transferred onto alpha-ketoisovalerate to form ketopantoate.
  Evidence for the pathway: by sequence model

Sub-pathway: beta-alanine from L-aspartate
Step 1 of 1: Aspartate 1-decarboxylase, gene panD (Pcryo_0182), UniProt Q1QED7, EC 4.1.1.11
  L-aspartate + H(+) = beta-alanine + CO2 [RHEA:19497]
  Cofactors: pyruvate
  Location: Cytoplasm
  Evidence for the pathway: by sequence model

Sub-pathway: (R)-pantothenate from (R)-pantoate and beta-alanine
Step 1 of 1: Pantothenate synthetase, gene panC (Pcryo_0126), UniProt Q1QEJ3, EC 6.3.2.1
  (R)-pantoate + beta-alanine + ATP = (R)-pantothenate + AMP + diphosphate + H(+) [RHEA:10912]
  Location: Cytoplasm
  Function: Catalyzes the condensation of pantoate with beta-alanine in an ATP-dependent reaction via a pantoyl-adenylate intermediate.
  Evidence for the pathway: by sequence model

Pathway: (R)-pantothenate biosynthesis (cofactor biosynthesis) in Psychrobacter cryohalolentis (strain ATCC BAA-1226 / DSM 17306 / VKM B-2378 / K5).
